Action of TIEG in the TGFBeta-Smad signaling pathway
Estrogen-TGFβ Cross-Talk in Bone and Other Cell Types: Role of TIEG, Runx2, and Other Transcription Factors. J.R. Hawse, et al. J Cell Biochem. ;103(2):383-392. PMC3372922, F2

Mechanisms of action of TIEG in the TGFβ-Smad signaling pathway.

Text mining of the figure suggests these Homo sapiens genes: SMAD4, SMAD7, SMAD2
